WNK pathway and major cancer-associated signaling pathways
WNK pathways in cancer signaling networks. Sachith Gallolu Kankanamalage, et al. Cell Commun Signal. 2018;16:72. PMC6215617, F1

Overview of the WNK pathway and its connection to major cancer-associated signaling pathways discussed in the review. Activated WNK kinases phosphorylate and activate downstream substrate kinases OSR1 and SPAK, forming the core module of the WNK pathway (indicated by black dashed-line box). WNK signaling regulates several ion channels and cation-chloride-cotransporters via OSR1/SPAK-dependent and independent interactions. WNKs act both upstream and downstream of the PI3K-AKT pathway, which may affect AKT-mediated regulation of angiogenesis. WNKs exert direct inhibitory effects on the TGF-β signaling pathway, but OSR1 and SPAK can activate TGF-β signaling through Smad2/3. These opposing effects are likely at the root of context-dependent signaling between WNKS and TGF-β. SPAK is a known regulator of the NF-κB pathway, which may in turn be subject to upstream WNK signaling

Automatic matches of the figure's words to Homo sapiens gene names (unchecked): SGK1, OSR1, SMAD2, SMAD3
